Valproic Acid
Canis lupus familiaris, Comparative Toxicogenomics Database, MeSH D014635

Valproic Acid results in decreased activity of protein:
- DHRS4 (PMID 17827741)
